EC 3.1.1.8: cholinesterase (BRENDA) (part 20 of 26)
Reaction: an acylcholine + H2O = choline + a carboxylate

Source tissue:
- BChE is the only cholinesterase in human plasma; Homo sapiens [Xiao 2017]
- ChE activity is higher in pacific squid Todarodes pacificus compared to commander squid Berryteuthis magister for the whole substrate series; Todarodes pacificus, Berryteuthis magister [Rozengart 2017]
- acetylcholinesterase (AChE, EC 3.1.1.7) is the enzyme present in the brain, whereas in muscle, a typical formof AChE is present along with an atypical form of butyrylcholinesterase (BChE); Sparus aurata [Albendin 2017]
- besides BChE, dog plasma contains also acetylcholinesterase, AChE (EC 3.1.1.7); Canis lupus familiaris [Xiao 2017]
- butyrylcholinesterase is abundant in the central and peripheral nervous system and also in other tissues; Mus musculus [Anglister 2008]
- distribution of substrate specificities of cholinesterases in different tissues, overview; Pecten jacobaeus [Stefano 2008]
- embryonic butyrylcholinesterase is typically found in cells engaged in proliferation processes; Mus musculus [Sperling 2008]
- enzyme activity in whole body and different body segments (apical, intermediate, posterior), the rate of hydrolysis for acetyl- and propionylthiocholine is higher in the posterior segment than the apical/intermediate segments and whole body; Diopatra neapolitana [Mennillo 2017]
- expression patterns of Djche1 and Djche2; Dugesia japonica [Hagstrom 2018]
- no activity in the brain; Columba livia, Neogale vison [Rozengart 2008]
- no association of BChE to pathology in other neurodegenerative disorders, cases from corticobasal degeneration (CBD), one frontotemporal dementia with tau (FTD-tau), one dementia with Lewy bodies (DLB), and one vascular dementia (VaD) are examined; Homo sapiens [Macdonald 2017]
- nonneuronal secretion; Nippostrongylus brasiliensis [Rozengart 2008]
- the ChE presented in head and muscle is able to hydrolyze ASChI and BSChI obtaining higher Vmax and Km with ASChI. This suggests that the ChE present in head and muscle have high affinity for BSChI (ASChI Km < BSChI Km) but is poorly hydrolyzed. With ASChI as substrate, a relatively high enzyme activity is obtained (ASChI Vmax > BSChI Vmax), but it has a smaller affinity for the enzyme with respect to BSChI; Gambusia yucatana [Rodriguez-Fuentes 2016]
- ubiquitous enzyme; Homo sapiens [Boopathy 2007]
- adductor muscle; Pecten jacobaeus [Stefano 2008]
- alimentary canal; Palaemon serratus [Frasco 2010]
- amygdala; Homo sapiens [Kosak 2018]
- bladder; Homo sapiens [Petrov 2018]
- blood; Equus caballus, Homo sapiens [Zhukovskii 2003, Hofmann 2009]
- blood plasma; Homo sapiens, Rattus norvegicus, Equus caballus, Anguilla anguilla, Bos taurus, Canis lupus familiaris [Kucukkilinc 2005, Luo 2005, Mehrani 2004, Walsh 2007, Bajgar 2007, Bartling 2007, Zdrazilova 2006, Masson 2008, Massoulie 2008, Calic 2008, Li 2008, Gao 2008, Gholivand 2008, Dillon 2010, Umar 2010, Yu 2010, Korabecny 2010, Kovarik 2010, Valbonesi 2011, Wolkmer 2010, Xue 2011, Dingova 2014, Trovaslet 2013, Alkanaimsh 2019, Pope 2015]
- blood plasma; further papers [Lockridge 2018, Lee 2018, Ferre 2018, Terali 2018, Zorbaz 2018, Xiao 2017, Elsebai 2018]
- blood serum; Homo sapiens, Equus caballus, Columba livia, Neogale vison [Montenegro 2008, Grigoryan 2008a, Loizzo 2008, Rozengart 2008]
- blood serum (the low concentration of BoBChE in serum is explained by limited quantities of an unidentified polyproline-rich protein); Bos taurus [Dafferner 2017]
- brain; Ovis aries, Homo sapiens, Oncorhynchus kisutch, Oncorhynchus keta, Salmo salar, Berryteuthis magister, Oncorhynchus gorbuscha, Oncorhynchus nerka, Channa striata, Mus musculus, Palaemon serratus, Anguilla anguilla, Rattus norvegicus [Cokugras 1993, Giacobini 2003, Kovalev 2004, Van Cong 2006, Groner 2007, Kamal 2007, Decker 2008, Liang 2009, Frasco 2010, Valbonesi 2011, Fernandez-Gomez 2010, Dingova 2014, Kosak 2018]
- brain (acetylcholinesterase is main cholinesterase in brain); Oreochromis niloticus [Rodriguez-Fuentes 2004]
- brain (embryonic and adult brain); Gallus gallus [Treskatis 1992]
- brain (fetal); Homo sapiens [Prody 1987]
- brain (from postmortem brain tissues with Alzheimer's disease, amyloid-beta plaques, cognitively normal without plaques, and other common dementias including corticobasal degeneration, frontotemporal dementia with tau, dementia with Lewy bodies, and vascular dementia. Orbitofrontal cortex, entorhinal cortex, amygdala, and hippocampal formation. Amyloid-beta and BChE-associated pathologies are greater in Alzheimer's disease, particularly in the orbitofrontal cortex. In Alzheimer's disease, the neocortex is one of the earliest areas for accumulation of amyloid-beta pathology); Homo sapiens [Macdonald 2017]
- brain (in neurons and glia, in Alzheimers disease, brain butyrylcholinesterase co-localizes with beta-amyloid fibrils); Homo sapiens [Podoly 2008]
- brain (low activity); Oryctolagus cuniculus [Rozengart 2008]
- brain (low enzyme level); Sparus aurata [Albendin 2017]
- brain (normal and Alzheimer's disease brains); Homo sapiens [Darvesh 2010]
- brain (temporal cortex); Homo sapiens [Tasker 2008]
- brain (the enzymatic activity of butyrylcholinesterase (BChE) in the brain increases with the progression of Alzheimer's disease. BChE activity is mainly associated with glial cells, as well as with vascular and neuronal structures, with BChE-positive neurons defined for the thalamus, neocortex, and amygdala); Homo sapiens [Kosak 2018]
- carcinoma cell (non-small lung carcinoma); Homo sapiens [Martinez-Moreno 2006]
- cell suspension culture; Oryza sativa [Corbin 2018]
- central nervous system; Equus caballus [Terali 2018]
- cerebral cortex; Rattus norvegicus [Wamser 2013]
- cerebral cortical neuron; Homo sapiens [Darvesh 2010]
- CGR-8 cell (a embryonic stem cell line); Mus musculus [Sperling 2008]
- colon; Homo sapiens [Montenegro 2008]
- colonic cancer cell; Homo sapiens [Montenegro 2008]
- commercial preparation; Equus caballus, Homo sapiens [Chiou 2008, Yuecel 2008, Bromberg 2008, Orhan 2008c, Ali 2018, Fogle 2016, Sultana 2017, Wieckowska 2015, Liu 2017, Mohammed 2017, Nakayama 2017, Begum 2018, Ali 2017]
- commercial preparation (highly-purified formulation of BChE from equine serum); Equus caballus [Terali 2018]
- commercial preparation (recombinant serum enzyme); Homo sapiens [Rizzo 2009]
- corpus striatum; Rattus norvegicus [Wamser 2013]
- crop; Lumbricus terrestris, Lumbricus castaneus, Aporrectodea nocturna, Aporrectodea caliginosa, Aporrectodea rosea [Rault 2007]
- dental follicle; Mus musculus [Ko 2007]
- digestive gland; Pecten jacobaeus [Stefano 2008]
- egg; Anas platyrhynchos, Anser sp., Pavo sp., pheasant [Saeed 1980]
- egg (egg yolk); Gallus gallus [Saeed 1980]
- embryonic stem cell (BChE expression is constant during differentiation, decreasing at later differentiation stages, expression analysis, overview); Mus musculus [Sperling 2008]
- epithelium (dental, high activity in the cervical loop gradually wanes as dental epithelium differentiates into ameloblasts); Mus musculus [Ko 2007]
- ES-D3 cell (a embryonic stem cell line); Mus musculus [Sperling 2008]
- eye (highest amount of ChE activity); Palaemon serratus [Frasco 2010]
- foot; Mytilus edulis [Brown 2003]
- ganglion; Todarodes pacificus, Berryteuthis magister, Berryteuthis anonychus, Gonatus kamtschaticus, Eogonatus tinro, Gonatopsis borealis [Rozengart 2008, Basova 2010]
- ganglion (low activity); Locusta migratoria migratorioides [Rozengart 2008]
- ganglion (optical ganglion); Berryteuthis magister [Rozengart 2004]
- gill; Mytilus edulis, Pecten jacobaeus, Palaemon serratus [Brown 2003, Stefano 2008, Frasco 2010]
- gizzard; Lumbricus terrestris, Lumbricus castaneus, Aporrectodea nocturna, Aporrectodea caliginosa, Aporrectodea rosea [Rault 2007]
- gland; Mus musculus [Brown 1981]
- gland (endometrial glands especially in the apical zone of secreting cells under predominance of progesterone); Mus musculus [Medina 1993]
- gland (parotid glands); Sus scrofa [Brown 1981]
- glial cell; Homo sapiens, Mus musculus [Giacobini 2003, Fernandez-Gomez 2010, Kosak 2018]
- head; Drosophila melanogaster, Musca domestica, Delia floralis, Delia antiqua, Coccinella septempunctata, Gambusia yucatana [Rozengart 2008, Rodriguez-Fuentes 2016]
- heart; Rattus norvegicus, Homo sapiens [Dave 2000, Ahmed 2008, Podoly 2008]
- hemolymph; Helix pomatia [Voigtmann 1971]
- hepatopancreas; Palaemon serratus [Frasco 2010]
- hippocampus; Rattus norvegicus [Wamser 2013]
- intestine; Rattus norvegicus, Homo sapiens [Yildiz 2004, Ahmed 2008]
- kidney; Homo sapiens [Montenegro 2008, Ahmed 2008]
- larva; Trichinella spiralis [DeVos 1992]
- liver; Rattus norvegicus, Oryctolagus cuniculus, Homo sapiens, Equus caballus, Anguilla anguilla, Mus musculus [Wheeler 1972, Rush 1980, Brown 1981, Prody 1987, Wierdl 2000, Dave 2000, Ahmed 2008, Podoly 2008, Valbonesi 2011, Dingova 2014, Pope 2015]
- liver (laying hens); Gallus gallus [Saeed 1980]
- liver (low activity); Oryctolagus cuniculus [Rozengart 2008]
- liver (presence of atypical cholinesterases); Oreochromis niloticus [Rodriguez-Fuentes 2004]
- lung; Homo sapiens [Ahmed 2008, Podoly 2008]
- lung (non-small lung carcinoma); Homo sapiens [Martinez-Moreno 2006]
- microglia; Mus musculus [Decker 2008]
- milk; Homo sapiens, Sus scrofa [Saxena 2018]
- muscle; Rattus norvegicus, Mus musculus, Sus scrofa, Homo sapiens, Gambusia yucatana, Sparus aurata [Vigny 1978, Brown 1981, Liang 2009, Podoly 2008, Rodriguez-Fuentes 2016, Albendin 2017]
- muscle (body muscle); Pleuronectes platessa [Brown 1981]
- muscle (cholinesterase activities show no correlation with total length. BChE activity constitutes 90% of the total ChE activity); Parophrys vetulus [Rodriguez-Fuentes 2008]
- muscle (cholinesterase activities show significant differences between males and females, but no correlation with total length. BChE activity constitutes 90% of the total ChE activity); Pleuronichthys verticalis [Rodriguez-Fuentes 2008]
- muscle (left ventricular heart muscle); Sus scrofa [Chemnitius 1992]
- muscle (longitudinal stratum surrounding the smooth muscle cells); Mus musculus [Medina 1993]
- muscle (negligible ChE activity); Palaemon serratus [Frasco 2010]
- muscle (presence of atypical cholinesterases); Oreochromis niloticus [Rodriguez-Fuentes 2004]
- neocortex; Homo sapiens [Kosak 2018]
- nervous system; Lumbricus terrestris, Lumbricus castaneus, Aporrectodea nocturna, Aporrectodea caliginosa, Aporrectodea rosea, Helicoverpa armigera [Rault 2007, Rozengart 2008]
- nervous system (central and perpheral); Mus musculus [Anglister 2008]
- neuron; Homo sapiens [Giacobini 2003, Kosak 2018]
- optic ganglion; Berryteuthis magister, Todarodes pacificus [Rozengart 2007, Rozengart 2017]
- PANC-1 cell (endogenous BChE is located in the cytoplasm of PANC-1 cells); Homo sapiens [Yang 2017]
- pancreas; Canis lupus familiaris [Brown 1981]

References:
[Voigtmann 1971] Voigtmann, R.; Uhlenbruck, G. Reinigung einer "Pseudo"-Cholinesterase aus der Hämolymphe von Helix pomatia (1971), Z. Naturforsch. B, 26, 1374-1375.
[Wheeler 1972] Wheeler, G.E.; Coleman, R.; Finean, J.B. Cholinesterase activities in subcellular fractions of rat liver. Association of acetylcholinesterase with the surface membrane and other properties of the enzyme (1972), Biochim. Biophys. Acta, 255, 917-930.
[Vigny 1978] Vigny, M.; Gisiger, V.; Massoulie, J. Nonspecific cholinesterase and acetylcholinesterase in rat tissues: molecular forms, structural and catalytic properties, and significance of the two enzymes (1978), Proc. Natl. Acad. Sci. USA, 75, 2588-2592.
[Saeed 1980] Saeed, A.; De Boeck, St.; Debruyne, I.; Wouters, J.; Stockx, J. Hen's egg yolk cholinesterase (1980), Biochim. Biophys. Acta, 614, 389-399.
[Rush 1980] Rush, R.S.; Main, A.R.; Miller, S.K.; Kilpatrick, B.F. Resolution and purification of two monomeric butyrylcholinesterases from rabbit liver (1980), J. Biol. Chem., 255, 7155-7160.
[Brown 1981] Brown, S.S.; Kalow, W.; Pilz, W.; Whittaker, M.; Woronick, C.L. The plasma cholinesterase: a new perspective (1981), Adv. Clin. Chem., 22, 1-123.
[Prody 1987] Prody, C.A.; Zevin-Sonkin, D.; Gnatt, A.; Goldberg, O.; Soreq, H. Isolation and characterization of full-length cDNA clones coding for cholinesterase from fetal human tissues (1987), Proc. Natl. Acad. Sci. USA, 84, 3555-3559.
[DeVos 1992] DeVos, T.; Dick, T.A. Characterization of cholinesterases from the parasitic nematode Trichinella spiralis (1992), Comp. Biochem. Physiol. C, 103, 129-134.
[Chemnitius 1992] Chemnitius, J.M.; Chemnitius, G.C.; Haselmeyer, K.H.; Kreuzer, H.; Zech, R. Cholinesterases of heart muscle (1992), Biochem. Pharmacol., 43, 823-829.
[Treskatis 1992] Treskatis, S.; Ebert, C.; Layer, P.G. Butyrylcholinesterase from chicken brain is smaller than that from serum: its purification, glycosylation, and membrane association (1992), J. Neurochem., 58, 2236-2247.
[Medina 1993] Medina, J.L.; Reinicke, K.; Simpfendrfer, R.; Roa, A.; Oliveros, H.; Bardisa, L.; Rudolph, I. Characterization and distributation of cholinesterase activity in mouse uterine horns: changes in estrous cycle (1993), Comp. Biochem. Physiol. C, 106, 473-478.
[Cokugras 1993] Cokugras, A.N.; Tezcan, F. Sheep brain pseudocholinesterase: inhibition kinetics of the partially purified enzyme by some substrate analogues (1993), Chem. Biol. Interact., 87, 259-264.
[Wierdl 2000] Wierdl, M.; Morton, C.L.; Danks, M.K.; Potter, P.M. Isolation and characterization of a cDNA encoding a horse liver butyrylcholinesterase: evidence for CPT-11 drug activation (2000), Biochem. Pharmacol., 59, 773-781.
[Zhukovskii 2003] Zhukovskii, Y.G. On establishment of individuality of the cholinesterase enzyme in the studied preparation (2003), J. Evol. Biochem. Physiol., 39, 281-290.
[Brown 2003] Brown, M.; Davies, I.M.; Moffat, C.F.; Redshaw, J.; Craft, J.A. Characterization of choline esterases and their tissue and subcellular distribution in mussel (Mytilus edulis) (2003), Mar. Environ. Res., 57, 155-169.
[Giacobini 2003] Giacobini, E. Cholinesterases: New roles in brain function and in Alzheimer's disease (2003), Neurochem. Res., 28, 515-522.
[Yildiz 2004] Yildiz, O.; Bodur, E.; Cokugras, A.N.; Ozer, N. Partial purification and characterization of soluble isoform of butyrylcholinesterase from rat intestine (2004), Protein J., 23, 143-151.
[Dave 2000] Dave, K.R.; Syal, A.R.; Katyare, S.S. Tissue cholinesterases. A comparative study of their kinetic properties (2000), Z. Naturforsch. C, 55, 100-108.
[Kucukkilinc 2005] Kucukkilinc, T.; Ozer, I. Inhibition of human plasma cholinesterase by malachite green and related triarylmethane dyes: mechanistic implications (2005), Arch. Biochem. Biophys., 440, 118-122.
[Martinez-Moreno 2006] Martinez-Moreno, P.; Nieto-Ceron, S.; Torres-Lanzas, J.; Ruiz-Espejo, F.; Tovar-Zapata, I.; Martinez-Hernandez, P.; Rodriguez-Lopez, J.N.; Vidal, C.J.; Cabezas-Herrera, J. Cholinesterase activity of human lung tumours varies according to their histological classification (2006), Carcinogenesis, 27, 429-436.
[Rozengart 2004] Rozengart, E.V.; Basova, N.E. Elementorganic bisonium reversible inhibitors of different cholinesterases (2004), Dokl. Biochem. Biophys., 395, 99-103.
[Kovalev 2004] Kovalev, N.N.; Rozengart, E.V.; Chepkasova, A.I. Comparative study of substrate-inhibitor specificity of brain cholinesterase activity of pacific salmon fish of the Salmonidae family (2004), J. Evol. Biochem. Physiol., 40, 258-263.
[Luo 2005] Luo, W.; Yu, Q.s.; Zhan, M.; Parrish, D.; Deschamps, J.R.; Kulkarni, S.S.; Holloway, H.W.; Alley, G.M.; Lahiri, D.K.; Brossi, A.; Greig, N.H. Novel anticholinesterases based on the molecular skeletons of furobenzofuran and methanobenzodioxepine (2005), J. Med. Chem., 48, 986-994.
[Rodriguez-Fuentes 2004] Rodriguez-Fuentes, G.; Gold-Bouchot, G. Characterization of cholinesterase activity from different tissues of Nile tilapia (Oreochromis niloticus) (2004), Mar. Environ. Res., 58, 505-509.
[Mehrani 2004] Mehrani, H. Simplified procedures for purification and stabilization of human plasma butyrylcholinesterase (2004), Proc. Biochem., 39, 877-882.
[Walsh 2007] Walsh, R.; Martin, E.; Darvesh, S. A versatile equation to describe reversible enzyme inhibition and activation kinetics: modeling beta-galactosidase and butyrylcholinesterase (2007), Biochim. Biophys. Acta, 1770, 733-746.
[Montenegro 2008] Montenegro, M.F.; Moral-Naranjo, M.T.; de la Cadena, M.P.; Campoy, F.J.; Munoz-Delgado, E.; Vidal, C.J. Human butyrylcholinesterase components differ in aryl acylamidase activity (2008), Biol. Chem., 389, 425-432.
[Boopathy 2007] Boopathy, R.; Rajesh, R.V.; Darvesh, S.; Layer, P.G. Human serum cholinesterase from liver pathological samples exhibit highly elevated aryl acylamidase activity (2007), Clin. Chim. Acta, 380, 151-156.
[Rault 2007] Rault, M.; Mazzia, C.; Capowiez, Y. Tissue distribution and characterization of cholinesterase activity in six earthworm species (2007), Comp. Biochem. Physiol. B, 147B, 340-346.
[Bajgar 2007] Bajgar, J.; Bartosova, L.; Kuca, K.; Jun, D.; Fusek, J. Changes of cholinesterase activities in the rat blood and brain after sarin intoxication pretreated with butyrylcholinesterase (2007), Drug Chem. Toxicol., 30, 351-359.
[Van Cong 2006] Van Cong, N.; Phuong, N.T.; Bayley, M. Sensitivity of brain cholinesterase activity to diazinon (BASUDIN 50EC) and fenobucarb (BASSA 50EC) insecticides in the air-breathing fish Channa striata (Bloch, 1793) (2006), Environ. Toxicol. Chem., 25, 1418-1425.
[Rozengart 2007] Rozengart, E.V.; Basova, N.E.; Suvorov, A.A. How thionphosphonates inhibit activity of different cholinesterases (2007), J. Evol. Biochem. Physiol., 43, 164-173.
[Ko 2007] Ko, S.O.; Kim, T.H.; Lee, H.K.; Lee, J.C.; Cho, E.S. Temporospatial localization of acetylcholinesterase activity in the dental epithelium during mouse tooth development (2007), Life Sci., 81, 1235-1240.
[Groner 2007] Groner, E.; Ashani, Y.; Schorer-Apelbaum, D.; Sterling, J.; Herzig, Y.; Weinstock, M. The kinetics of inhibition of human acetylcholinesterase and butyrylcholinesterase by two series of novel carbamates (2007), Mol. Pharmacol., 71, 1610-1617.
[Kamal 2007] Kamal, M.A.; Klein, P.; Luo, W.; Li, Y.; Holloway, H.W.; Tweedie, D.; Greig, N.H. Kinetics of human serum butyrylcholinesterase inhibition by a novel experimental alzheimer therapeutic, dihydrobenzodioxepine cymserine (2007), Neurochem. Res., 33, 745-753.
[Stefano 2008] Stefano, B.; Ilaria, C.; Silvano, F. Cholinesterase activities in the scallop Pecten jacobaeus: characterization and effects of exposure to aquatic contaminants (2008), Sci. Total Environ., 392, 99-109.
[Bartling 2007] Bartling, A.; Worek, F.; Szinicz, L.; Thiermann, H. Enzyme-kinetic investigation of different sarin analogues reacting with human acetylcholinesterase and butyrylcholinesterase (2007), Toxicology, 233, 166-172.
[Zdrazilova 2006] Zdrazilova, P.; Stepankova, S.; Komersova, A.; Vranova, M.; Komers, K.; Cegan, A. Kinetics of 13 new cholinesterase inhibitors (2006), Z. Naturforsch. C, 61, 611-617.
[Chiou 2008] Chiou, S.Y.; Wu, Y.G.; Lin, G. Activation mechanisms of butyrylcholinesterase by 2,4,6-trinitrotoluene, 3,3-dimethylbutyl-N-n-butylcarbamate, and 2-trimethylsilyl-ethyl-N-n-butylcarbamate (2008), Appl. Biochem. Biotechnol., 150, 337-344.
[Yuecel 2008] Yuecel, Y.Y.; Tacal, O.; Ozer, I. Comparative effects of cationic triarylmethane, phenoxazine and phenothiazine dyes on horse serum butyrylcholinesterase (2008), Arch. Biochem. Biophys., 478, 201-205.
[Grigoryan 2008a] Grigoryan, H.; Halebyan, G.; Lefebvre, B.; Brasme, B.; Masson, P. Mechanism of hydrolysis of dicholine esters with long polymethylene chain by human butyrylcholinesterase (2008), Biochim. Biophys. Acta, 1784, 1818-1824.
[Bromberg 2008] Bromberg, A.; Marx, S.; Frishman, G. Kinetic study of the thermal inactivation of cholinesterase enzymes immobilized in solid matrices (2008), Biochim. Biophys. Acta, 1784, 961-966.
[Decker 2008] Decker, M.; Kraus, B.; Heilmann, J. Design, synthesis and pharmacological evaluation of hybrid molecules out of quinazolinimines and lipoic acid lead to highly potent and selective butyrylcholinesterase inhibitors with antioxidant properties (2008), Bioorg. Med. Chem., 16, 4252-4261.
[Sperling 2008] Sperling, L.E.; Steinert, G.; Boutter, J.; Landgraf, D.; Hescheler, J.; Pollet, D.; Layer, P.G. Characterisation of cholinesterase expression during murine embryonic stem cell differentiation (2008), Chem. Biol. Interact., 175, 156-160.
[Masson 2008] Masson, P.; Nachon, F.; Broomfield, C.A.; Lenz, D.E.; Verdier, L.; Schopfer, L.M.; Lockridge, O. A collaborative endeavor to design cholinesterase-based catalytic scavengers against toxic organophosphorus esters (2008), Chem. Biol. Interact., 175, 273-280.
[Massoulie 2008] Massoulie, J.; Perrier, N.; Noureddine, H.; Liang, D.; Bon, S. Old and new questions about cholinesterases (2008), Chem. Biol. Interact., 175, 30-44.
[Calic 2008] Calic, M.; Bosak, A.; Kuca, K.; Kovarik, Z. Interactions of butane, but-2-ene or xylene-like linked bispyridinium para-aldoximes with native and tabun-inhibited human cholinesterases (2008), Chem. Biol. Interact., 175, 305-308.
[Li 2008] Li, H.; Tong, L.; Schopfer, L.M.; Masson, P.; Lockridge, O. Fast affinity purification coupled with mass spectrometry for identifying organophosphate labeled plasma butyrylcholinesterase (2008), Chem. Biol. Interact., 175, 68-72.
[Gao 2008] Gao, Y.; LaFleur, D.; Shah, R.; Zhao, Q.; Singh, M.; Brimijoin, S. An albumin-butyrylcholinesterase for cocaine toxicity and addiction: catalytic and pharmacokinetic properties (2008), Chem. Biol. Interact., 175, 83-87.
[Anglister 2008] Anglister, L.; Etlin, A.; Finkel, E.; Durrant, A.R.; Lev-Tov, A. Cholinesterases in development and disease (2008), Chem. Biol. Interact., 175, 92-100.
[Rizzo 2009] Rizzo, S.; Cavalli, A.; Ceccarini, L.; Bartolini, M.; Belluti, F.; Bisi, A.; Andrisano, V.; Recanatini, M.; Rampa, A. Structure-activity relationships and binding mode in the human acetylcholinesterase active site of pseudo-irreversible inhibitors related to xanthostigmine (2009), ChemMedChem, 4, 670-679.
[Loizzo 2008] Loizzo, M.R.; Tundis, R.; Menichini, F.; Menichini, F. Natural products and their derivatives as cholinesterase inhibitors in the treatment of neurodegenerative disorders: an update (2008), Curr. Med. Chem., 15, 1209-1228.
[Rodriguez-Fuentes 2008] Rodriguez-Fuentes, G.; Armstrong, J.; Schlenk, D. Characterization of muscle cholinesterases from two demersal flatfish collected near a municipal wastewater outfall in Southern California (2008), Ecotoxicol. Environ. Saf., 69, 466-471.
[Liang 2009] Liang, D.; Blouet, J.P.; Borrega, F.; Bon, S.; Massoulie, J. Respective roles of the catalytic domains and C-terminal tail peptides in the oligomerization and secretory trafficking of human acetylcholinesterase and butyrylcholinesterase (2009), FEBS J., 276, 94-108.
[Ahmed 2008] Ahmed, M.; Batista, J.; Rocha, T.; Mazzanti, C.M.; Hassan, W.; Morsch, V.M.; Loro, V.L.; Thome, G.; Schetinger, M.R. Comparative study of the inhibitory effect of antidepressants on cholinesterase activity in Bungarus sindanus (krait) venom, human serum and rat striatum (2008), J. Enzyme Inhib. Med. Chem., 23, 912-917.
[Rozengart 2008] Rozengart, E.V.; Basova, N.E. Thiosubstrates of cholinesterases of different origin (2008), J. Evol. Biochem. Physiol., 44, 12-23.
[Podoly 2008] Podoly, E.; Bruck, T.; Diamant, S.; Melamed-Book, N.; Weiss, A.; Huang, Y.; Livnah, O.; Langermann, S.; Wilgus, H.; Soreq, H. Human recombinant butyrylcholinesterase purified from the milk of transgenic goats interacts with beta-amyloid fibrils and suppresses their formation in vitro (2008), Neurodegener. Dis., 5, 232-236.
[Tasker 2008] Tasker, A.; Ballard, C.G.; Joachim, C.; Warden, D.R.; Okello, E.J.; Perry, R.H.; Khan, N.; Smith, A.D.; Lehmann, D.J.; Perry, E.K. Butyrylcholinesterase K variant associated with higher enzyme activity in the temporal cortex of elderly patients (2008), Neurosci. Lett., 442, 297-299.
[Gholivand 2008] Gholivand, K.; Alizadehgan, A.M.; Mojahed, F.; Dehghan, G.; Mohammadirad, A.; Abdollahi, M. Some new carbacylamidophosphates as inhibitors of acetylcholinesterase and butyrylcholinesterase (2008), Z. Naturforsch. C, 63, 241-250.
[Orhan 2008c] Orhan, I.; Kartal, M.; Kan, Y.; Sener, B. Activity of essential oils and individual components against acetyl- and butyrylcholinesterase (2008), Z. Naturforsch. C, 63, 547-553.
[Dillon 2010] Dillon, G.P.; Gaynor, J.M.; Khan, D.; Carolan, C.G.; Ryder, S.A.; Marquez, J.F.; Reidy, S.; Gilmer, J.F. Isosorbide-based cholinesterase inhibitors; replacement of 5-ester groups leading to increased stability (2010), Bioorg. Med. Chem., 18, 1045-1053.
[Hofmann 2009] Hofmann, J.; Keifer, M.; Furlong, C.; De Roos, A.; Farin, F.; Fenske, R.; van Belle, G.; Checkoway, H. Serum cholinesterase inhibition in relation to paraoxonase-1 (PON1) status among organophosphate-Exposed agricultural pesticide handlers (2009), Environ. Health Perspect., 117, 1402-1408.
[Umar 2010] Umar, R.; Hassan, S.; Ndukwe, O. Butyrylcholinesterase activity in Nigerian type 2 diabetics with and without metabolic syndrome (2010), Afr. J. Biotechnol., 9, 4110-4113.
[Frasco 2010] Frasco, M.F.; Erzen, I.; Stojan, J.; Guilhermino, L. Localization and properties of cholinesterases in the common prawn (Palaemon serratus): A kinetic-histochemical study (2010), Biol. Bull., 218, 1-5.
[Yu 2010] Yu, L.; Cao, R.; Yi, W.; Yan, Q.; Chen, Z.; Ma, L.; Peng, W.; Song, H. Synthesis of 4-[(diethylamino)methyl]-phenol derivatives as novel cholinesterase inhibitors with selectivity towards butyrylcholinesterase (2010), Bioorg. Med. Chem. Lett., 20, 3254-3258.
[Korabecny 2010] Korabecny, J.; Musilek, K.; Holas, O.; Binder, J.; Zemek, F.; Marek, J.; Pohanka, M.; Opletalova, V.; Dohnal, V.; Kuca, K. Synthesis and in vitro evaluation of N-alkyl-7-methoxytacrine hydrochlorides as potential cholinesterase inhibitors in Alzheimer disease (2010), Bioorg. Med. Chem. Lett., 20, 6093-6095.
[Kovarik 2010] Kovarik, Z.; Katalinic, M.; Sinko, G.; Binder, J.; Holas, O.; Jung, Y.; Musilova, L.; Jun, D.; Kuca, K. Pseudo-catalytic scavenging: Searching for a suitable reactivator of phosphorylated butyrylcholinesterase (2010), Chem. Biol. Interact., 187, 167-171.
[Valbonesi 2011] Valbonesi, P.; Brunelli, F.; Mattioli, M.; Rossi, T.; Fabbri, E. Cholinesterase activities and sensitivity to pesticides in different tissues of silver European eel, Anguilla anguilla (2011), Comp. Biochem. Physiol. C, 154, 353-359.
[Darvesh 2010] Darvesh, S.; Reid, G.; Martin, E. Biochemical and histochemical comparison of cholinesterases in normal and Alzheimer brain tissues (2010), Curr. Alzheimer Res., 7, 386-400.
[Wolkmer 2010] Wolkmer, P.; Lopes, S.T.; Franciscato, C.; da Silva, A.S.; Traesel, C.K.; Siqueira, L.C.; Pereira, M.E.; Monteiro, S.G.; Mazzanti, C.M. Trypanosoma evansi: cholinesterase activity in acutely infected Wistar rats (2010), Exp. Parasitol., 125, 251-255.
[Basova 2010] Basova, N.; Rozengart, E. How various substrates activate the process of enzymatic hydrolysis by different cholinesterases (2010), J. Evol. Biochem. Physiol., 46, 580-584.
[Fernandez-Gomez 2010] Fernandez-Gomez, F.; Munoz-Delgado, E.; Montenegro, M.; Campoy, F.; Vidal, C.; Jordan, J. Cholinesterase activity in brain of senescence-accelerated-resistant mouse SAMR1 and its variation in brain of senescence-accelerated-prone mouse SAMP8 (2010), J. Neurosci. Res., 88, 155-166.
[Xue 2011] Xue, L.; Ko, M.; Tong, M.; Yang, W.; Hou, S.; Fang, L.; Liu, J.; Zheng, F.; Woods, J.; Tai, H.; Zhan, C. Design, preparation, and characterization of high-activity mutants of human butyrylcholinesterase specific for detoxification of cocaine (2011), Mol. Pharmacol., 79, 290-297.
[Dingova 2014] Dingova, D.; Leroy, J.; Check, A.; Garaj, V.; Krejci, E.; Hrabovska, A. Optimal detection of cholinesterase activity in biological samples: Modifications to the standard Ellmans assay (2014), Anal. Biochem., 462, 67-75.
[Trovaslet 2013] Trovaslet, M.; Trapp, M.; Weik, M.; Nachon, F.; Masson, P.; Tehei, M.; Peters, J. Relation between dynamics, activity and thermal stability within the cholinesterase family (2013), Chem. Biol. Interact., 203, 14-18.
[Wamser 2013] Wamser, M.N.; Leite, E.F.; Ferreira, V.V.; Delwing-de Lima, D.; da Cruz, J.G.; Wyse, A.T.; Delwing-Dal Magro, D. Effect of hypoxanthine, antioxidants and allopurinol on cholinesterase activities in rats (2013), J. Neural Transm., 120, 1359-1367.
[Saxena 2018] Saxena, A.; Belinskaya, T.; Schopfer, L.M.; Lockridge, O. Characterization of butyrylcholinesterase from porcine milk (2018), Arch. Biochem. Biophys., 652, 38-49 .
[Ali 2018] Ali, M.Y.; Seong, S.H.; Jung, H.A.; Jannat, S.; Choi, J.S. Kinetics and molecular docking of dihydroxanthyletin-type coumarins from Angelica decursiva that inhibit cholinesterase and BACE1 (2018), Arch. Pharm. Res., 41, 753-764 .
[Hagstrom 2018] Hagstrom, D.; Zhang, S.; Ho, A.; Tsai, E.S.; Radic, Z.; Jahromi, A.; Kaj, K.J.; He, Y.; Taylor, P.; Collins, E.S. Planarian cholinesterase molecular and functional characterization of an evolutionarily ancient enzyme to study organophosphorus pesticide toxicity (2018), Arch. Toxicol., 92, 1161-1176 .
[Alkanaimsh 2019] Alkanaimsh, S.; Corbin, J.; Kailemia, M.; Karuppanan, K.; Rodriguez, R.; Lebrilla, C.; McDonald, K.; Nandi, S. Purification and site-specific N-glycosylation analysis of human recombinant butyrylcholinesterase from Nicotiana benthamiana (2019), Biochem. Eng. J., 142, 58-67 .
[Pope 2015] Pope, C.; Uchea, C.; Flynn, N.; Poindexter, K.; Geng, L.; Brimijoin, W.S.; Hartson, S.; Ranjan, A.; Ramsey, J.D.; Liu, J. In vitro characterization of cationic copolymer-complexed recombinant human butyrylcholinesterase (2015), Biochem. Pharmacol., 98, 531-539 .
[Fogle 2016] Fogle, E.J.; Marlier, J.F.; Stillman, A.; Gao, X.; Rao, Y.; Robins, L.I. An investigation into the butyrylcholinesterase-catalyzed hydrolysis of formylthiocholine using heavy atom kinetic isotope effects (2016), Bioorg. Chem., 65, 57-60 .
[Sultana 2017] Sultana, N.; Sarfraz, M.; Tanoli, S.T.; Akram, M.S.; Sadiq, A.; Rashid, U.; Tariq, M.I. Synthesis, crystal structure determination, biological screening and docking studies of N1-substituted derivatives of 2,3-dihydroquinazolin-4(1H)-one as inhibitors of cholinesterases (2017), Bioorg. Chem., 72, 256-267 .
[Wieckowska 2015] Wieckowska, A.; Wieckowski, K.; Bajda, M.; Brus, B.; Salat, K.; Czerwinska, P.; Gobec, S.; Filipek, B.; Malawska, B. Synthesis of new N-benzylpiperidine derivatives as cholinesterase inhibitors with beta-amyloid anti-aggregation properties and beneficial effects on memory in vivo (2015), Bioorg. Med. Chem., 23, 2445-2457 .
[Liu 2017] Liu, Z.; Fang, L.; Zhang, H.; Gou, S.; Chen, L. Design, synthesis and biological evaluation of multifunctional tacrine-curcumin hybrids as new cholinesterase inhibitors with metal ions-chelating and neuroprotective property (2017), Bioorg. Med. Chem., 25, 2387-2398 .
[Mohammed 2017] Mohammed, A.; Sneathen, J.; Frojen, S.G.; Kuo, L.; Dupureur, C.M. Stereospecific cholinesterase inhibition by O,S-diethylphenylphosphonothioate (2017), Bioorg. Med. Chem., 25, 3053-3058 .
[Nakayama 2017] Nakayama, K.; Schwans, J.P.; Sorin, E.J.; Tran, T.; Gonzalez, J.; Arteaga, E.; McCoy, S.; Alvarado, W. Synthesis, biochemical evaluation, and molecular modeling studies of aryl and arylalkyl di-n-butyl phosphates, effective butyrylcholinesterase inhibitors (2017), Bioorg. Med. Chem., 25, 3171-3181 .
[Corbin 2018] Corbin, J.M.; Kailemia, M.J.; Cadieux, C.L.; Alkanaimsh, S.; Karuppanan, K.; Rodriguez, R.L.; Lebrilla, C.B.; Cerasoli, D.M.; McDonald, K.A.; Nandi, S. Purification, characterization, and N-glycosylation of recombinant butyrylcholinesterase from transgenic rice cell suspension cultures (2018), Biotechnol. Bioeng., 115, 1301-1310 .
[Rodriguez-Fuentes 2016] Rodriguez-Fuentes, G.; Marin-Lopez, V.; Hernandez-Marquez, E. Cholinesterases in Gambusia yucatana biochemical characterization and its relationship with sex and total length (2016), Bull. Environ. Contam. Toxicol., 97, 776-780 .
[Dafferner 2017] Dafferner, A.J.; Lushchekina, S.; Masson, P.; Xiao, G.; Schopfer, L.M.; Lockridge, O. Characterization of butyrylcholinesterase in bovine serum (2017), Chem. Biol. Interact., 266, 17-27 .
[Yang 2017] Yang, S.H.; Sun, Q.; Xiong, H.; Liu, S.Y.; Moosavi, B.; Yang, W.C.; Yang, G.F. Discovery of a butyrylcholinesterase-specific probe via a structure-based design strategy (2017), Chem. Commun. (Camb.), 53, 3952-3955 .
[Mennillo 2017] Mennillo, E.; Casu, V.; Tardelli, F.; De Marchi, L.; Freitas, R.; Pretti, C. Suitability of cholinesterase of polychaete Diopatra neapolitana as biomarker of exposure to pesticides In vitro characterization (2017), Comp. Biochem. Physiol. C, 191, 152-159 .
[Begum 2018] Begum, S.; Nizami, S.S.; Mahmood, U.; Masood, S.; Iftikhar, S.; Saied, S. In-vitro evaluation and in-silico studies applied on newly synthesized amide derivatives of N-phthaloylglycine as butyrylcholinesterase (BChE) inhibitors (2018), Comput. Biol. Chem., 74, 212-217 .
[Albendin 2017] Albendin, G.; Arellano, J.M.; Manuel-Vez, M.P.; Sarasquete, C.; Arufe, M.I. Characterization and in vitro sensitivity of cholinesterases of gilthead seabream (Sparus aurata) to organophosphate pesticides (2017), Fish Physiol. Biochem., 43, 455-464 .
[Macdonald 2017] Macdonald, I.R.; Maxwell, S.P.; Reid, G.A.; Cash, M.K.; DeBay, D.R.; Darvesh, S. Quantification of butyrylcholinesterase activity as a sensitive and specific biomarker of Alzheimers disease (2017), J. Alzheimers Dis., 58, 491-505 .
[Lockridge 2018] Lockridge, O.; David, E.; Schopfer, L.M.; Masson, P.; Brazzolotto, X.; Nachon, F. Purification of recombinant human butyrylcholinesterase on Hupresin? (2018), J. Chromatogr. B, 1102-1103, 109-115 .
[Lee 2018] Lee, J.Y. Comparison of efficiency of purification (from human plasma) of a nerve agent adduct of butyrylcholinesterase between the affinity gel method and immunomagnetic separation (2018), J. Chromatogr. Sci., 56, 248-253 .
[Ferre 2018] Ferre, D.M.; Lentini, V.R.; Romano, R.R.; Luduena, H.R.; Jotallan, P.J.; Gorla, N.B.M. Reference values for acetyl and butyrylcholinesterases in cattle under actual management conditions, hepatic and renal function by application of chlorpyrifos (2018), J. Environ. Sci. Health B, 53, 191-198 .
[Terali 2018] Terali, K.; Dalmizrak, O.; Hoti, Q.; Ozer, N. Evaluation of the inhibitory effect of abamectin on mammalian butyrylcholinesterase enzyme kinetic and molecular docking studies (2018), J. Environ. Sci. Health B, 8, 1-6 .
[Rozengart 2017] Rozengart, E.; Yagodina, O.; Basova, N.; Saakov, V. Substrate-inhibitor specificity of cholinesterase and monoamine oxydase from optic ganglia of the pacific squid Todarodes pacificus and commander squid Berryteuthis magister (2017), J. Evol. Biochem. Physiol., 53, 111-122 .
[Zorbaz 2018] Zorbaz, T.; Malinak, D.; Marakovic, N.; Macek Hrvat, N.; Zandona, A.; Novotny, M.; Skarka, A.; Andrys, R.; Benkova, M.; Soukup, O.; Katalinic, M.; Kuca, K.; Kovarik, Z.; Musilek, K. Pyridinium oximes with ortho-positioned chlorine moiety exhibit improved physicochemical properties and efficient reactivation of human acetylcholinesterase inhibited by several nerve agents (2018), J. Med. Chem., 61, 10753-10766 .
[Kosak 2018] Kosak, U.; Brus, B.; Knez, D.; Zakelj, S.; Trontelj, J.; Pislar, A.; Sink, R.; Jukic, M.; Zivin, M.; Podkowa, A.; Nachon, F.; Brazzolotto, X.; Stojan, J.; Kos, J.; Coquelle, N.; Salat, K.; Colletier, J.P.; Gobec, S. The magic of crystal structure-based inhibitor optimization development of a butyrylcholinesterase inhibitor with picomolar affinity and in vivo activity (2018), J. Med. Chem., 61, 119-139 .
[Xiao 2017] Xiao, Q.; Zhou, H.; Wei, H.; Du, H.; Tan, W.; Zhan, Y.; Pistolozzi, M. A new method to characterize the kinetics of cholinesterases inhibited by carbamates (2017), J. Pharm. Biomed. Anal., 144, 175-182 .
[Ali 2017] Ali, M.Y.; Seong, S.H.; Reddy, M.R.; Seo, S.Y.; Choi, J.S.; Jung, H.A. Kinetics and molecular docking studies of 6-formyl umbelliferone isolated from Angelica decursiva as an inhibitor of cholinesterase and BACE1 (2017), Molecules, 22, 1604-1616 .
[Elsebai 2018] Elsebai, M.; Ghabbour, H.; Marzouk, A.; Salmas, R.; Orhan, I.; Senol, F. Amberboin and lipidiol X-ray crystalographic data, absolute configuration and inhibition of cholinesterase (2018), Phytochem. Lett., 27, 44-48 .
[Petrov 2018] Petrov, K.A.; Kharlamova, A.D.; Lenina, O.A.; Nurtdinov, A.R.; Sitdykova, M.E.; Ilyin, V.I.; Zueva, I.V.; Nikolsky, E.E. Specific inhibition of acetylcholinesterase as an approach to decrease muscarinic side effects during myasthenia gravis treatment (2018), Sci. Rep., 8, 304 .